STXBP4: pathway-derived functional interactions
Reactome functional interaction network. Organism: Homo sapiens.

- STXBP4 acts on [activation] LNPEP, SLC2A4.
- STXBP4 inhibits (-) [inhibition] TP63.
- STXBP4 inhibits (-) and is acted on by [activation, inhibition] RACK1.
- STXBP4 is acted on by [expression control] BRCA1.
- STXBP4 is functionally linked, without direction, to [same complex, same reaction] VAMP2.
- STXBP4 is functionally linked, without direction, to [same complex] STX4.
- STXBP4 is functionally linked, without direction, to [same reaction] CALM3, RHOQ, TRIP10.